One subsystem of Ankrah2021 - Genome scale metabolic model of Drosophila gut microbe Acetobacter pomorum (BioModels MODEL2002040003), a genome-scale metabolic model of Acetobacter pomorum: 4 reactions and 3 genes.

1. Phosphopantothenate-cysteine ligase, EC 6.3.2.5
   D-4-Phosphopantothenate + CTP + L-Cysteine → N-((R)-4-Phosphopantothenoyl)-L-cysteine + CMP + H+ + Diphosphate  (cytoplasm)
   Genes: ApDm4_0580

2. Phosphopantothenoylcysteine decarboxylase, EC 4.1.1.36
   N-((R)-4-Phosphopantothenoyl)-L-cysteine + H+ → CO2 + Pantetheine 4-phosphate  (cytoplasm)
   Genes: ApDm4_0580

3. Pantetheine-phosphate adenylyltransferase, EC 2.7.7.3
   ATP + H+ + Pantetheine 4-phosphate → Dephospho-CoA + Diphosphate  (cytoplasm)
   Genes: ApDm4_1302

4. Dephospho-CoA kinase, EC 2.7.1.24
   ATP + Dephospho-CoA → ADP + Coenzyme A + H+  (cytoplasm)
   Genes: ApDm4_0972

Subsystem: Coenzyme A biosynthesis